AminoDHQ <=> 5-Amino-5-deoxy-3-dehydroshikimate + H2O
KEGG reaction R06593

Equation
AminoDHQ <=> 5-Amino-5-deoxy-3-dehydroshikimate + H2O

Compounds
H2O (C00001, H2O)
5-Amino-5-deoxy-3-dehydroshikimate (C12108, C7H9NO4)
AminoDHQ (C12109, C7H11NO5)

Substrate-product pairs
5-Amino-5-deoxy-3-dehydroshikimate / AminoDHQ (RC00848)

Pathways
Biosynthesis of ansamycins (map01051)
Biosynthesis of secondary metabolites (map01110)

Orthologs
5-deoxy-5-amino-3-dehydroquinate dehydratase (rifJ, asm23, K16021)

Comment
aminoDHQ dehydratase, RifJ Asm23
